MNXR155685: Glucuronidated Compound Transport (DCA-3G)

Reaction: deoxycholic acid 3-glucuronide [side 1] = deoxycholic acid 3-glucuronide [side 2]
Mass and charge balanced. Transport between compartments.
Compounds:
- deoxycholic acid 3-glucuronide (MNXM1137658; chebi:145757), C30H48O10, charge 0, SMILES C[C@H](CCC(=O)O)[C@H]1CC[C@H]2[C@@H]3CC[C@@H]4C[C@H](O[C@@H]5O[C@H](C(=O)O)[C@@H](O)[C@H](O)[C@H]5O)CC[C@]4(C)[C@H]3C[C@H](O)[C@]12C

The same reaction in each source database:
- BiGG DCA3Gtr (Glucuronidated Compound Transport (DCA-3G)): Deoxycholic acid-3glucuronide, CDA-3G [endoplasmic reticulum] = Deoxycholic acid-3glucuronide, CDA-3G [cytosol]
- BiGG DM_dca3g_c (DM dca3g(c)): Deoxycholic acid-3glucuronide, CDA-3G [model boundary] = Deoxycholic acid-3glucuronide, CDA-3G [cytosol]
- BiGG EX_dca3g_e (EX dca3g(e)): Deoxycholic acid-3glucuronide, CDA-3G [model boundary] = Deoxycholic acid-3glucuronide, CDA-3G [extracellular]
- VMH DCA3Gtr: Deoxycholic acid-3glucuronide, CDA-3G [cytosol] => Deoxycholic acid-3glucuronide, CDA-3G [endoplasmic reticulum]
